NEK6: innate immunity interactions
Curated in InnateDB. Organism: Homo sapiens.

AES interacts with NEK6 (physical association). two hybrid, PMID 25416956
TRIM23 interacts with NEK6 (physical association). two hybrid, PMID 25416956
XIAP interacts with NEK6 (physical association). two hybrid, PMID 25416956